CDK1 (cyclin-dependent kinase 1)
Rattus norvegicus, Phospho.ELM

Substrates and sites (4):
- Bad (BCL2-associated agonist of cell death): S129 EEDEGMEEELSPFRGRSRSAP; PMID 12049737
- Dnm1l (dynamin 1-like): S635 KSKPIPIMPASPQKGHAVNLL; PMID 17301055
- Junb (JunB proto-oncogene, AP-1 transcription factor subunit): S23 DSYAAAGYGRSPGSLSLHDYK; T150 LDDLHKMNHVTPPNVSLGASG; S186 PPVYTNLSSYSPASAPSGGSG; PMID 10790372
- Tp53 (tumor protein p53): S313 KRALPTSTSSSPQQKKKPLDG; PMID 7862459
